A compound

[Properties]
- Formula: C15H22O
- Exact mass: 218.1671
- Mol weight: 218.33

This compound is Cyperotundone.
KEGG compound C17501
Also called: Cyperenone

[Cross-references]
- PubChem: 96023847
- ChEBI: 81137
- KNApSAcK: C00021284
- NIKKAJI: J20.627J
